PIAS4: innate immunity interactions
Curated in InnateDB. Organism: Homo sapiens.

- PHF11 interacts with PIAS4 (physical association). two hybrid array, PMID 21988832
- PIAS4 interacts with ELAVL1 (physical association; PIAS4 rna). anti bait coimmunoprecipitation, epithelial cell, cervical cell line, PMID 19322201
- PIAS4 interacts with GFI1 (physical association). two hybrid, PMID 19506020
- PIAS4 interacts with IRF3 (physical association). coimmunoprecipitation, PMID 15251447; anti tag coimmunoprecipitation, kidney cell line, PMID 15251447; affinity chromatography technology, PMID 15251447
- PIAS4 interacts with IRF7 (physical association; IRF7 dna). coimmunoprecipitation, PMID 15251447; anti tag coimmunoprecipitation, kidney cell line, PMID 15251447; affinity chromatography technology, PMID 15251447
- TICAM1 interacts with PIAS4 (physical association). coimmunoprecipitation, PMID 15251447; anti tag coimmunoprecipitation, kidney cell line, PMID 15251447; affinity chromatography technology, PMID 15251447